7-cyano-7-deazaguanine biosynthesis in Methanobrevibacter smithii (strain ATCC 35061 / DSM 861 / OCM 144 / PS)

Class: Purine metabolism

Member: 7-cyano-7-deazaguanine synthase, gene queC (Msm_0936), UniProt A5ULR3, EC 6.3.4.20
  7-carboxy-7-carbaguanine + NH4(+) + 2 ATP => 7-cyano-7-carbaguanine + 2 AMP + 2 diphosphate + 2 H(+) [RHEA:27982]
  7-carboxy-7-carbaguanine + ATP + H(+) => 7-carboxyadenylyl-7-carbaguanine + diphosphate [RHEA:85175]
  7-carboxyadenylyl-7-carbaguanine + NH4(+) => 7-amido-7-carbaguanine + AMP + 2 H(+) [RHEA:85179]
  7-amido-7-carbaguanine + ATP => 7-iminomethyladenylyl-7-carbaguanine + diphosphate [RHEA:85183]
  7-iminomethyladenylyl-7-carbaguanine => 7-cyano-7-carbaguanine + AMP + H(+) [RHEA:85187]
  Cofactors: Zn(2+)
  Function: Catalyzes the ATP-dependent conversion of 7-carboxy-7-deazaguanine (CDG) to 7-cyano-7-deazaguanine (preQ(0)).
  Evidence for the pathway: by sequence model
